MNXR147903: rhodopsin kinase

Reaction: ATP + Rhodopsin = ADP + Phosphorhodopsin
Not balanced or not checked.
Compounds:
- ATP (MNXM3; chebi:30616), C10H12N5O13P3, charge -4, SMILES NC1=NC=NC2=C1N=CN2[C@@H]1O[C@H](COP(=O)([O-])OP(=O)([O-])OP(=O)([O-])[O-])[C@@H](O)[C@H]1O
- Rhodopsin (MNXM734354; sabiorkM:5232), C20H28*, charge 0, SMILES [*]=CC=C(C)C=CC=C(C)C=CC1=C(C)CCCC1(C)C
- ADP (MNXM40333; chebi:456216), C10H12N5O10P2, charge -3, SMILES NC1=NC=NC2=C1N=CN2[C@@H]1O[C@H](COP(=O)([O-])OP(=O)([O-])[O-])[C@@H](O)[C@H]1O
- Phosphorhodopsin (MNXM9027; keggC:C02456)
EC numbers: 2.7.11.14 (rhodopsin kinase)

The same reaction in each source database:
- SABIO-RK 2763: ATP + Rhodopsin = ADP + Phosphorhodopsin
